EC 6.2.1.56: 4-hydroxybutyrate-CoA ligase (ADP-forming) (BRENDA)
MetaCyc pathways: crotonyl-CoA/ethylmalonyl-CoA/hydroxybutyryl-CoA cycle (engineered)

Protein in Nitrosopumilus maritimus: Nmar_0206 (A9A1Y1) [Koenneke 2014]
Substrates and products in Nitrosopumilus maritimus: ATP + 4-hydroxybutanoate + CoA -> ADP + phosphate + 4-hydroxybutanoyl-CoA [Koenneke 2014]; ATP + butanoate + CoA -> ADP + phosphate + butanoyl-CoA [Koenneke 2014]; very poor substrates: acetate, propionate [Koenneke 2014]
Metals and ions in Nitrosopumilus maritimus: Mg2+ (or Mn2+, required) [Koenneke 2014]; Mn2+ (or Mg2+, required) [Koenneke 2014]; not activating: Ni2+, Co2+, Ca2+ [Koenneke 2014]
KM in Nitrosopumilus maritimus: 0.16 mM for CoA (pH not specified in the publication, temperature not specified in the publication) [Koenneke 2014]; 0.22 mM for ATP (pH not specified in the publication, temperature not specified in the publication) [Koenneke 2014]; 0.37 mM for 4-hydroxybutanoate (pH not specified in the publication, temperature not specified in the publication) [Koenneke 2014]; 5 mM for Butanoate (pH not specified in the publication, temperature not specified in the publication) [Koenneke 2014]
kcat/KM in Nitrosopumilus maritimus: 0.16 mM-1 s-1 for Butanoate (pH not specified in the publication, temperature not specified in the publication) [Koenneke 2014]; 4.88 mM-1 s-1 for 4-hydroxybutanoate (pH not specified in the publication, temperature not specified in the publication) [Koenneke 2014]; 9.96 mM-1 s-1 for ATP (pH not specified in the publication, temperature not specified in the publication) [Koenneke 2014]; 11.28 mM-1 s-1 for CoA (pH not specified in the publication, temperature not specified in the publication) [Koenneke 2014]
Specific activity in Nitrosopumilus maritimus: 20 µmol/min/mg (cell extract, pH not specified in the publication, temperature not specified in the publication) [Koenneke 2014]
Function in Nitrosopumilus maritimus: physiological function (the enzyme participates in a variant of the 3-hydroxypropanoate/4-hydroxybutanate CO2 fixation cycle) [Koenneke 2014]
Subunits in Nitrosopumilus maritimus: x * 76500, calculated from sequence [Koenneke 2014]
Cloning in Nitrosopumilus maritimus: expression in Escherichia coli [Koenneke 2014]
Names used in Nitrosopumilus maritimus: 4-hydroxybutyryl-CoA synthetase [Koenneke 2014]; Nmar_0206 [Koenneke 2014]

References:
[Koenneke 2014] Koenneke, M.; Schubert, D.; Brown, P.; Huegler, M.; Standfest, S.; Schwander, T.; Schada Von Borzyskowski, L.; Erb, T.; Stahl, D.; Berg, I. Ammonia-oxidizing archaea use the most energy-efficient aerobic pathway for CO2 fixation (2014), Proc. Natl. Acad. Sci. USA, 111, 8239-8244 .